Caption: Scheme representation of very-long-chain fatty acid elongation. This process takes place on cytosolic side of the ER membrane. It is alimented by acetyl-CoA and acyl-CoA originating from the cytoplasm-located glycolysis and plastid-resident FA elongation pathway, respectively. Plastids provides 16 or 18 carbon-long acyl-CoA (i.e., palmitoyl- and stearoyl-CoA) to be elongated. The first committed step to VLCFA elongation cycle is catalyzed by the β-ketoacyl-CoA synthase (KCS), which condenses malonyl-CoA (synthesized by carboxylation of acetyl-CoA moieties) with palmitoyl- or stearoyl-CoA. Resulting products are then reduced into β-hydroxacyl-CoA (step 2) before losing a molecule of water (step 3); the latter reaction of which is mediated by the β-hydroxacyl-CoA dehydratase (HCD). Upon dehydration, β-enoyl-CoA undergo reduction (step 4), forming acyl-CoA that harbor two additional carbons. These products can either be oriented toward sphingolipid, wax and triacylglyceride synthesis depending on tissue specificity and cell requirement or reenter VLCFA elongation cycle until its length reaches 28 carbons in Arabidopsis or more in other plant species. Each cycle turn consumes one molecule of ATP and two of NADPH+H+.
Paper: How Very-Long-Chain Fatty Acids Could Signal Stressful Conditions in Plants?. Antoine De Bigault Du Granrut, et al. Front Plant Sci. 2016;7:1490. PMC5067520, F1
Pathway figure: Scheme representation of very-long-chain fatty acid elongation
